MNXR134558: acetophenone:carbon-dioxide ligase (ADP-forming)

Reaction: CO2 + acetophenone = H(+) + 3-oxo-3-phenylpropanoate
Mass and charge balanced.
Compounds:
- CO2 (MNXM13; chebi:16526), CO2, charge 0, SMILES O=C=O
- acetophenone (MNXM1719; chebi:27632), C8H8O, charge 0, SMILES CC(=O)C1=CC=CC=C1
- H(+) (MNXM1; mnx:PROTON), H, charge 1, SMILES [H+]
- 3-oxo-3-phenylpropanoate (MNXM3171; chebi:22731), C9H7O3, charge -1, SMILES O=C([O-])CC(=O)C1=CC=CC=C1
EC numbers: 6.4.1.-; 6.4.1.8 (acetophenone carboxylase)

The same reaction in each source database:
- ModelSEED rxn03753 (acetophenone:carbon-dioxide ligase (ADP-forming); Acetophenone: carbon-dioxide ligase; R05453; acetophenone carboxylase): CO2 + Acetophenone = H+ + Benzoyl acetate
- ModelSEED rxn32807 (Acetophenone: carbon-dioxide ligase; acetophenone carboxylase; acetophenone:carbon-dioxide ligase (ADP-forming); rxn882_x): CO2 + Acetophenone = H+ + Benzoyl acetate
- ModelSEED rxn32836 (Acetophenone: carbon-dioxide ligase; acetophenone carboxylase; acetophenone:carbon-dioxide ligase (ADP-forming); rxn882_r): CO2 + Acetophenone = H+ + Benzoyl acetate
- ModelSEED rxn32837 (Acetophenone: carbon-dioxide ligase; acetophenone carboxylase; acetophenone:carbon-dioxide ligase (ADP-forming); rxn882_m): CO2 + Acetophenone = H+ + Benzoyl acetate
- ModelSEED rxn32838 (Acetophenone: carbon-dioxide ligase; acetophenone carboxylase; acetophenone:carbon-dioxide ligase (ADP-forming); rxn882_p): CO2 + Acetophenone = H+ + Benzoyl acetate
